Organism: Bos taurus
Source: miRTarBase
Content: experimentally tested microRNA to target interactions; genes are those of the organism named

Repressed targets with strong evidence (1):
- HMGB1 (high mobility group box 1): Luciferase reporter assay (site UUGU - UGUUCUGUU -AACUGAAUA); PMID 22875364

microRNA: bta-miR-223
